Curated chemical-gene interactions, Comparative Toxicogenomics Database
Organism: Canis lupus familiaris

The compound results in decreased activity of protein:
- SLC47A1, SLC47A2 (PMID 36669674)

Compound: hexaconazole (MeSH C409722)
